Renin (gene REN, UniProt P00797, HMDBP02624, locus 1q32); also called Angiotensinogenase

Organism: Homo sapiens
EC: 3.4.23.15
Location: Secreted; Membrane
General function: Involved in aspartic-type endopeptidase activity
Specific function: Renin is a highly specific endopeptidase, whose only known function is to generate angiotensin I from angiotensinogen in the plasma, initiating a cascade of reactions that produce an elevation of blood pressure and increased sodium retention by the kidney
Domains: A1_Propeptide; (PF07966), Asp (PF00026)

Associated metabolites:
Sodium; Remikiren (PMID 10583449, 7769797, 7994817, 8206619, 8319997, 11752352); Aliskiren (PMID 11799102, 12927775, 16467656, 16508564, 16965731, 11752352); N,N-Dimethylformamide (PMID 17139284, 17016423, 10592235); Isopentanol (PMID 17139284, 17016423, 10592235); Angiotensin I; Angiotensinogen

Pathways:
Angiotensin Metabolism (SMP00587); Benazepril Action Pathway (SMP00145); Candesartan Action Pathway (SMP00158); Captopril Action Pathway (SMP00146); Cilazapril Action Pathway (SMP00147); Enalapril Action Pathway (SMP00148); Eprosartan Action Pathway (SMP00159); Forasartan Action Pathway (SMP00160); Fosinopril Action Pathway (SMP00149); Irbesartan Action Pathway (SMP00161); Lisinopril Action Pathway (SMP00150); Losartan Action Pathway (SMP00162); Moexipril Action Pathway (SMP00151); Olmesartan Action Pathway (SMP00163); Perindopril Action Pathway (SMP00152); Quinapril Action Pathway (SMP00153); Ramipril Action Pathway (SMP00154); Rescinnamine Action Pathway (SMP00155); Spirapril Action Pathway (SMP00156); Telmisartan Action Pathway (SMP00164); Temocapril Action Pathway (SMP00733); Trandolapril Action Pathway (SMP00157); Valsartan Action Pathway (SMP00165)

Gene Ontology:
Function: aspartic-type endopeptidase activity; endopeptidase activity; catalytic activity; hydrolase activity; peptidase activity; peptidase activity, acting on l-amino acid peptides
Process: metabolic process; proteolysis; macromolecule metabolic process; protein metabolic process

References:
PMID 15489334, PMID 16710414, PMID 16116425, PMID 6324167, PMID 3530608, PMID 6391881, PMID 6138751, PMID 3032746, PMID 2540188, PMID 3516796, PMID 2016271, PMID 12045255, PMID 2493678, PMID 1608447